exodeoxyribonuclease (lambda-induced) (EC 3.1.11.3): catalytic mechanism

Lambda-exonuclease from Bacteriophage lambda is a 5'->3' exonuclease. It catalyses the hydrolysis of one strand of double stranded DNA in a 5' to 3' direction, leaving single stranded DNA. This is involved in DNA replication, recombination and repair. Once started on a reaction, lambda-exonuclease will continue to hydrolyse until either the DNA strand ends, or the enzyme dissociates into monomers.
Reference protein: Exonuclease, exo (P03697) of Escherichia phage lambda (Bacteriophage lambda)
Reaction: water (CHEBI:15377) + single-stranded DNA (CHEBI:9160) => 5'-end 2'-deoxyribonucleotide(2-) residue (CHEBI:136412) + 2'-deoxynucleoside 3'-monophosphate(2-) (CHEBI:131705) + hydron (CHEBI:15378)

Mechanism proposal 1 (rating 2 of 3): In this associative mechanism Glu129 activates a water molecule for nucleophilic attack on the scissile phosphate. A penta-covalent intermediate is formed which collapses to form the products and restore the enzyme to its native state. See other mechanism for the references.
Step 1. Glu129 deprotonates a water molecule this will activate it for nucleophillic attack. The deprotonating oxygen of Glu129 and the hydroxide will decoordinate from the magnesium ions after the proton transfer has occurred.
Step 2. The activated hydroxide ion performs a nucleophillic on the phosphate group forming a penta-covalent intermediate. Lys131 acts to orientate the hydroxide ion for the nucleophilic attack.
Step 3. The intermediate collapses forming the products. This is facilitated by the leaving group hydroxyl accepting a proton from a water molecule with the concomitant deprotonation of Glu129 by the same water molecule. Glu129 can now re-coordinate to the magnesium ion.
Chemical components: bimolecular nucleophilic addition, overall product formed, native state of enzyme regenerated, proton relay, coordination to a metal ion, heterolysis, overall reactant used, decoordination from a metal ion, proton transfer

Mechanism proposal 2 (rating 2 of 3): The three-metal mechanism of EcoRV is the most likely mechanism for lambda-exonuclease. This is a dissociative hydrolysis mechanism where the O-P bond is broken before the nucleophilic of water upon the phosphate. The dissociation of the O-P bond is facilitated by protonation from a magnesium activated water molecule. And the nucleophilic attack is facilitated by Glu129 deprotonating a second water promoting the attack.
Step 1. A magnesium activated water molecule donates a proton to the 5' hydroxyl group promoting its dissociation from the phosphate.
Step 2. Glu129 rotates to become closer to a second water molecule. It then deprotonates the water molecule allowing the water to perform a nucleophilic attack on the phosphate. Lys131 is thought to be responsible for orientating the water molecule for nucleophilic attack.
Step 3. Glu129 donates a proton to a phosphate oxygen regenrating the residue in its native state.
Step 4. The leaving group hydroxyl acts as a proton relay deprotonating the phosphate group and protonating the metal coordinated hydroxide ion.
Chemical components: bimolecular nucleophilic addition, overall product formed, native state of enzyme regenerated, proton relay, heterolysis, overall reactant used, proton transfer
References: Type II restriction endonucleases: structural, functional and evolutionary relationships (PMID:10508668); Catalytic mechanism of DNA backbone cleavage by the restriction enzyme EcoRV: a quantum mechanical/molecular mechanical analysis. (PMID:19678693)

Mechanism proposal 3 (rating 2 of 3): This is another dissociative mechanism where the first step is identical to the first proposal. These mechanisms differ because in this proposal Lys131 acts as a proton relay to activate the water molecule for nucleophilic attack. See first mechanism for the references.
Step 1. A magnesium activated water molecule donates a proton to the 5' hydroxyl group promoting its dissociation from the phosphate.
Step 2. Lys131 acts as a proton relay to promote the nucleophilic attack of a water molecule on to the phosphate group.
Chemical components: bimolecular nucleophilic addition, overall product formed, proton relay, heterolysis, overall reactant used, proton transfer

Catalytic residues:
- Asp109 (Asp109 in PDB 1avq chain A, CATH 3.90.320.10): metal ligand
- Glu129 (Glu129 in PDB 1avq chain A, CATH 3.90.320.10): increase nucleophilicity, metal ligand, proton acceptor, proton donor
- Glu93 (Glu93 in PDB 1avq chain A, CATH 3.90.320.10): metal ligand
- Leu130 (Leu130 in PDB 1avq chain A, CATH 3.90.320.10), main-C: metal ligand
- Glu102 (Glu102 in PDB 1avq chain A, CATH 3.90.320.10): electrostatic stabiliser
- Lys131 (Lys131 in PDB 1avq chain A, CATH 3.90.320.10): electrostatic stabiliser, proton acceptor, proton donor, proton relay
